Organism: Mus musculus

Receptors in cell-cell communication lists:
Adgrb3 (Adhesion G protein-coupled receptor B3): listed by CellChatDB v2, ConnectomeDB2025, OmniPath ligrecextra; ADGRB signalling; cell-cell contact; inferred from the human pair; PMID 31462748, 21262840, 28968187
Nrxn3 (Neurexin-3): listed by ConnectomeDB2025; PMID 38358390

Ligand: C1ql2
Protein name: Complement C1q-like protein 2